MNXR157786: Metabolism (Formation/Degradation) of GlnLysLys

Reaction: 2 L-lysine + L-glutamine = 2 H(+) + Gln-Lys-Lys + 2 H2O
Mass and charge balanced.

The same reaction in each source database:
- BiGG GLNLYSLYSr (Metabolism (Formation/Degradation) of GlnLysLys): L-Glutamine + 2 L-Lysine = 2 H2O H2O + Glutaminyl-Lysyl-Lysine
- VMH GLNLYSLYSr: 2 Water + Glutaminyl-Lysyl-Lysine => L-glutamine + 2 L-lysine
